AHR-ARNT complex
Homo sapiens, CORUM

Upon activation by ligand binding, AHR enters the nucleus where it interacts with ARNT, forming the liganded AHR-ARNT complex, which binds to specific DNA sequences called xenobiotic response elements (PMID: 10619402).

Functions: nucleus; regulation of DNA-templated transcription
Drugs: Upon binding to tapinarof, AHR heterodimerizes with ARNT to form a complex with a high affinity for DNA binding (PMID: 33157177). Formation of the AHR-ARNT complex results in down-regulation of inflammatory cytokines, regulation of skin barrier protein expression, and antioxidant activity.
Cell line: in vitro
Purification: electrophoretic mobility supershift assay
Reference: PMID 7929368

Subunits (2):
- AHR (aryl hydrocarbon receptor): Aryl hydrocarbon receptor
- ARNT (aryl hydrocarbon receptor nuclear translocator): Aryl hydrocarbon receptor nuclear translocator
